Reaction: GMP (MNXM1101285) + GTP (MNXM1103553) = 2 GDP (MNXM1103285)
Mass and charge balanced.
Compounds:
- GMP (MNXM1101285; chebi:58115), C10H12N5O8P, charge -2, SMILES NC1=NC2=C(N=CN2[C@@H]2O[C@H](COP(=O)([O-])[O-])[C@@H](O)[C@H]2O)C(=O)N1
- GTP (MNXM1103553; chebi:37565), C10H12N5O14P3, charge -4, SMILES NC1=NC2=C(N=CN2[C@@H]2O[C@H](COP(=O)([O-])OP(=O)([O-])OP(=O)([O-])[O-])[C@@H](O)[C@H]2O)C(=O)N1
- GDP (MNXM1103285; chebi:58189), C10H12N5O11P2, charge -3, SMILES NC1=NC2=C(N=CN2[C@@H]2O[C@H](COP(=O)([O-])OP(=O)([O-])[O-])[C@@H](O)[C@H]2O)C(=O)N1

The same reaction in each source database:
- SABIO-RK: GTP + GMP = 2 GDP

Names: guanylate kinase
EC numbers: 2.7.4.8 (guanylate kinase)
Source identifiers: SABIO-RK 14624
MetaNetX MNXR172462
